Pathway figure: Expression profile of P
Paper: Deep sequencing of the Mexican avocado transcriptome, an ancient angiosperm with a high content of fatty acids. Enrique Ibarra-Laclette, et al. BMC Genomics. 2015;16(1):599. PMC4533766, F7
Automatic matches of the figure's words to Homo sapiens gene names (unchecked): C2, C3, MGMT, ACP2, ACP4, ACY1

Caption: Expression profile of P. americana unigenes involved in the fatty acid biosynthetic pathway. The bar graphs show the frequency of transcriptional units as the average of RPKM values of all unigenes annotated as homologous to each Arabidopsis gene (represented by red letters in the figure). Each avocado organ analyzed is represented by different color: fruit (yellow), seed (red), flower (purple), aerial buds (green), leaves (cyan), stem (blue) and roots (pink). This figure was modified from the Arabidopsis Lipid Gene Database (http://aralip.plantbiology.msu.edu/)
